MIR17HG
Organism: Homo sapiens
Identifier: Q75NE6
Protein name: Putative microRNA 17 host gene protein

Regulation collected from pathway and interaction resources:
MYC (Myc proto-oncogene protein) activates MIR17HG [ACSN, SPIKE; PMID 15944709, 18328430, 19696742, 17093053, 20406979]
E2F1 (Transcription factor E2F1) activates MIR17HG [ACSN, SPIKE; PMID 15944709, 18328430, 19696742, 17135249]
TP53 (Cellular tumor antigen p53) inhibits MIR17HG [ACSN, SPIKE; PMID 15944709, 18328430, 19696742, 20876186]
E2F3 (Transcription factor E2F3) activates MIR17HG [ACSN, SPIKE; PMID 17135268, 17135249]
E2F2 (Transcription factor E2F2) activates MIR17HG [SPIKE; PMID 17135249]
RUNX1 (Runt-related transcription factor 1) inhibits MIR17HG [SPIKE; PMID 17589498]
AR (Androgen receptor) regulates transcription of MIR17HG [HTRIdb; PMID 20610535]

Intercellular roles and location: transmembrane, transmembrane predicted